Relations of Homo sapiens ATP4B in HumanCyc, through Pathway Commons
The pairs below are inferred automatically from reactions and complexes. Any citations are for those, not for the pair itself.

ATP4B catalyses a step that follows the step catalysed by SLC24A1 [PMID 1656976, 2160952, 8045293, 9478004, 9856482, 10662833 and 5 more].
ATP4B catalyses a step that precedes the step catalysed by SLC24A1 [PMID 1656976, 2160952, 8045293, 9478004, 9856482, 10662833 and 5 more].
ATP4B controls transport of the chemical potassium(1+) [PMID 1656976, 2160952, 7900835, 8045293, 18536934].
ATP4B is in a complex with ATP4A [PMID 14681455, 17255364, 19064992].